PCB 180 (part 11 of 17)
Mus musculus, Comparative Toxicogenomics Database, MeSH C410127

- [2,4,4'-trichlorobiphenyl co-treated with 2,5,2',5'-tetrachlorobiphenyl co-treated with 2,4,5,2',5'-pentachlorobiphenyl co-treated with 2,2',3',4,4',5-hexachlorobiphenyl co-treated with 2,4,5,2',4',5'-hexachlorobiphenyl co-treated with PCB 180] results in decreased expression of OR10S1 mRNA (PMID 25510870)
- [2,4,4'-trichlorobiphenyl co-treated with 2,5,2',5'-tetrachlorobiphenyl co-treated with 2,4,5,2',5'-pentachlorobiphenyl co-treated with 2,2',3',4,4',5-hexachlorobiphenyl co-treated with 2,4,5,2',4',5'-hexachlorobiphenyl co-treated with PCB 180] results in decreased expression of OR13A27 mRNA (PMID 25510870)
- [2,4,4'-trichlorobiphenyl co-treated with 2,5,2',5'-tetrachlorobiphenyl co-treated with 2,4,5,2',5'-pentachlorobiphenyl co-treated with 2,2',3',4,4',5-hexachlorobiphenyl co-treated with 2,4,5,2',4',5'-hexachlorobiphenyl co-treated with PCB 180] results in decreased expression of OR13C7B mRNA (PMID 25510870)
- [2,4,4'-trichlorobiphenyl co-treated with 2,5,2',5'-tetrachlorobiphenyl co-treated with 2,4,5,2',5'-pentachlorobiphenyl co-treated with 2,2',3',4,4',5-hexachlorobiphenyl co-treated with 2,4,5,2',4',5'-hexachlorobiphenyl co-treated with PCB 180] results in decreased expression of OR1AD8 mRNA (PMID 25510870)
- [2,4,4'-trichlorobiphenyl co-treated with 2,5,2',5'-tetrachlorobiphenyl co-treated with 2,4,5,2',5'-pentachlorobiphenyl co-treated with 2,2',3',4,4',5-hexachlorobiphenyl co-treated with 2,4,5,2',4',5'-hexachlorobiphenyl co-treated with PCB 180] results in increased expression of OR1E32 mRNA (PMID 25510870)
- [2,4,4'-trichlorobiphenyl co-treated with 2,5,2',5'-tetrachlorobiphenyl co-treated with 2,4,5,2',5'-pentachlorobiphenyl co-treated with 2,2',3',4,4',5-hexachlorobiphenyl co-treated with 2,4,5,2',4',5'-hexachlorobiphenyl co-treated with PCB 180] results in increased expression of OR1F19 mRNA (PMID 25510870)
- [2,4,4'-trichlorobiphenyl co-treated with 2,5,2',5'-tetrachlorobiphenyl co-treated with 2,4,5,2',5'-pentachlorobiphenyl co-treated with 2,2',3',4,4',5-hexachlorobiphenyl co-treated with 2,4,5,2',4',5'-hexachlorobiphenyl co-treated with PCB 180] results in increased expression of OR1J11 mRNA (PMID 25510870)
- [2,4,4'-trichlorobiphenyl co-treated with 2,5,2',5'-tetrachlorobiphenyl co-treated with 2,4,5,2',5'-pentachlorobiphenyl co-treated with 2,2',3',4,4',5-hexachlorobiphenyl co-treated with 2,4,5,2',4',5'-hexachlorobiphenyl co-treated with PCB 180] results in decreased expression of OR1L8 mRNA (PMID 25510870)
- [2,4,4'-trichlorobiphenyl co-treated with 2,5,2',5'-tetrachlorobiphenyl co-treated with 2,4,5,2',5'-pentachlorobiphenyl co-treated with 2,2',3',4,4',5-hexachlorobiphenyl co-treated with 2,4,5,2',4',5'-hexachlorobiphenyl co-treated with PCB 180] results in decreased expression of OR2A25 mRNA (PMID 25510870)
- [2,4,4'-trichlorobiphenyl co-treated with 2,5,2',5'-tetrachlorobiphenyl co-treated with 2,4,5,2',5'-pentachlorobiphenyl co-treated with 2,2',3',4,4',5-hexachlorobiphenyl co-treated with 2,4,5,2',4',5'-hexachlorobiphenyl co-treated with PCB 180] affects the expression of OR2AG1 mRNA (PMID 25510870)
- [2,4,4'-trichlorobiphenyl co-treated with 2,5,2',5'-tetrachlorobiphenyl co-treated with 2,4,5,2',5'-pentachlorobiphenyl co-treated with 2,2',3',4,4',5-hexachlorobiphenyl co-treated with 2,4,5,2',4',5'-hexachlorobiphenyl co-treated with PCB 180] results in decreased expression of OR2AG13 mRNA (PMID 25510870)
- [2,4,4'-trichlorobiphenyl co-treated with 2,5,2',5'-tetrachlorobiphenyl co-treated with 2,4,5,2',5'-pentachlorobiphenyl co-treated with 2,2',3',4,4',5-hexachlorobiphenyl co-treated with 2,4,5,2',4',5'-hexachlorobiphenyl co-treated with PCB 180] results in decreased expression of OR2AG2B mRNA (PMID 25510870)
- [2,4,4'-trichlorobiphenyl co-treated with 2,5,2',5'-tetrachlorobiphenyl co-treated with 2,4,5,2',5'-pentachlorobiphenyl co-treated with 2,2',3',4,4',5-hexachlorobiphenyl co-treated with 2,4,5,2',4',5'-hexachlorobiphenyl co-treated with PCB 180] results in decreased expression of OR2K2 mRNA (PMID 25510870)
- [2,4,4'-trichlorobiphenyl co-treated with 2,5,2',5'-tetrachlorobiphenyl co-treated with 2,4,5,2',5'-pentachlorobiphenyl co-treated with 2,2',3',4,4',5-hexachlorobiphenyl co-treated with 2,4,5,2',4',5'-hexachlorobiphenyl co-treated with PCB 180] results in decreased expression of OR2Z9 mRNA (PMID 25510870)
- [2,4,4'-trichlorobiphenyl co-treated with 2,5,2',5'-tetrachlorobiphenyl co-treated with 2,4,5,2',5'-pentachlorobiphenyl co-treated with 2,2',3',4,4',5-hexachlorobiphenyl co-treated with 2,4,5,2',4',5'-hexachlorobiphenyl co-treated with PCB 180] results in decreased expression of OR3A1B mRNA (PMID 25510870)
- [2,4,4'-trichlorobiphenyl co-treated with 2,5,2',5'-tetrachlorobiphenyl co-treated with 2,4,5,2',5'-pentachlorobiphenyl co-treated with 2,2',3',4,4',5-hexachlorobiphenyl co-treated with 2,4,5,2',4',5'-hexachlorobiphenyl co-treated with PCB 180] results in decreased expression of OR3A1C mRNA (PMID 25510870)
- [2,4,4'-trichlorobiphenyl co-treated with 2,5,2',5'-tetrachlorobiphenyl co-treated with 2,4,5,2',5'-pentachlorobiphenyl co-treated with 2,2',3',4,4',5-hexachlorobiphenyl co-treated with 2,4,5,2',4',5'-hexachlorobiphenyl co-treated with PCB 180] results in decreased expression of OR4A67 mRNA (PMID 25510870)
- [2,4,4'-trichlorobiphenyl co-treated with 2,5,2',5'-tetrachlorobiphenyl co-treated with 2,4,5,2',5'-pentachlorobiphenyl co-treated with 2,2',3',4,4',5-hexachlorobiphenyl co-treated with 2,4,5,2',4',5'-hexachlorobiphenyl co-treated with PCB 180] results in decreased expression of OR4C100 mRNA (PMID 25510870)
- [2,4,4'-trichlorobiphenyl co-treated with 2,5,2',5'-tetrachlorobiphenyl co-treated with 2,4,5,2',5'-pentachlorobiphenyl co-treated with 2,2',3',4,4',5-hexachlorobiphenyl co-treated with 2,4,5,2',4',5'-hexachlorobiphenyl co-treated with PCB 180] results in decreased expression of OR4C3 mRNA (PMID 25510870)
- [2,4,4'-trichlorobiphenyl co-treated with 2,5,2',5'-tetrachlorobiphenyl co-treated with 2,4,5,2',5'-pentachlorobiphenyl co-treated with 2,2',3',4,4',5-hexachlorobiphenyl co-treated with 2,4,5,2',4',5'-hexachlorobiphenyl co-treated with PCB 180] results in decreased expression of OR4D2 mRNA (PMID 25510870)
- [2,4,4'-trichlorobiphenyl co-treated with 2,5,2',5'-tetrachlorobiphenyl co-treated with 2,4,5,2',5'-pentachlorobiphenyl co-treated with 2,2',3',4,4',5-hexachlorobiphenyl co-treated with 2,4,5,2',4',5'-hexachlorobiphenyl co-treated with PCB 180] results in decreased expression of OR51H1 mRNA (PMID 25510870)
- [2,4,4'-trichlorobiphenyl co-treated with 2,5,2',5'-tetrachlorobiphenyl co-treated with 2,4,5,2',5'-pentachlorobiphenyl co-treated with 2,2',3',4,4',5-hexachlorobiphenyl co-treated with 2,4,5,2',4',5'-hexachlorobiphenyl co-treated with PCB 180] results in decreased expression of OR51K2 mRNA (PMID 25510870)
- [2,4,4'-trichlorobiphenyl co-treated with 2,5,2',5'-tetrachlorobiphenyl co-treated with 2,4,5,2',5'-pentachlorobiphenyl co-treated with 2,2',3',4,4',5-hexachlorobiphenyl co-treated with 2,4,5,2',4',5'-hexachlorobiphenyl co-treated with PCB 180] results in decreased expression of OR52E3 mRNA (PMID 25510870)
- [2,4,4'-trichlorobiphenyl co-treated with 2,5,2',5'-tetrachlorobiphenyl co-treated with 2,4,5,2',5'-pentachlorobiphenyl co-treated with 2,2',3',4,4',5-hexachlorobiphenyl co-treated with 2,4,5,2',4',5'-hexachlorobiphenyl co-treated with PCB 180] results in decreased expression of OR52X1 mRNA (PMID 25510870)
- [2,4,4'-trichlorobiphenyl co-treated with 2,5,2',5'-tetrachlorobiphenyl co-treated with 2,4,5,2',5'-pentachlorobiphenyl co-treated with 2,2',3',4,4',5-hexachlorobiphenyl co-treated with 2,4,5,2',4',5'-hexachlorobiphenyl co-treated with PCB 180] results in decreased expression of OR56B35 mRNA (PMID 25510870)
- [2,4,4'-trichlorobiphenyl co-treated with 2,5,2',5'-tetrachlorobiphenyl co-treated with 2,4,5,2',5'-pentachlorobiphenyl co-treated with 2,2',3',4,4',5-hexachlorobiphenyl co-treated with 2,4,5,2',4',5'-hexachlorobiphenyl co-treated with PCB 180] results in decreased expression of OR5A1 mRNA (PMID 25510870)
- [2,4,4'-trichlorobiphenyl co-treated with 2,5,2',5'-tetrachlorobiphenyl co-treated with 2,4,5,2',5'-pentachlorobiphenyl co-treated with 2,2',3',4,4',5-hexachlorobiphenyl co-treated with 2,4,5,2',4',5'-hexachlorobiphenyl co-treated with PCB 180] results in decreased expression of OR5AC16 mRNA (PMID 25510870)
- [2,4,4'-trichlorobiphenyl co-treated with 2,5,2',5'-tetrachlorobiphenyl co-treated with 2,4,5,2',5'-pentachlorobiphenyl co-treated with 2,2',3',4,4',5-hexachlorobiphenyl co-treated with 2,4,5,2',4',5'-hexachlorobiphenyl co-treated with PCB 180] results in decreased expression of OR5AK4 mRNA (PMID 25510870)
- [2,4,4'-trichlorobiphenyl co-treated with 2,5,2',5'-tetrachlorobiphenyl co-treated with 2,4,5,2',5'-pentachlorobiphenyl co-treated with 2,2',3',4,4',5-hexachlorobiphenyl co-treated with 2,4,5,2',4',5'-hexachlorobiphenyl co-treated with PCB 180] results in decreased expression of OR5AL5 mRNA (PMID 25510870)
- [2,4,4'-trichlorobiphenyl co-treated with 2,5,2',5'-tetrachlorobiphenyl co-treated with 2,4,5,2',5'-pentachlorobiphenyl co-treated with 2,2',3',4,4',5-hexachlorobiphenyl co-treated with 2,4,5,2',4',5'-hexachlorobiphenyl co-treated with PCB 180] results in decreased expression of OR5AQ1 mRNA (PMID 25510870)
- [2,4,4'-trichlorobiphenyl co-treated with 2,5,2',5'-tetrachlorobiphenyl co-treated with 2,4,5,2',5'-pentachlorobiphenyl co-treated with 2,2',3',4,4',5-hexachlorobiphenyl co-treated with 2,4,5,2',4',5'-hexachlorobiphenyl co-treated with PCB 180] results in decreased expression of OR5BH3 mRNA (PMID 25510870)
- [2,4,4'-trichlorobiphenyl co-treated with 2,5,2',5'-tetrachlorobiphenyl co-treated with 2,4,5,2',5'-pentachlorobiphenyl co-treated with 2,2',3',4,4',5-hexachlorobiphenyl co-treated with 2,4,5,2',4',5'-hexachlorobiphenyl co-treated with PCB 180] results in decreased expression of OR5D43 mRNA (PMID 25510870)
- [2,4,4'-trichlorobiphenyl co-treated with 2,5,2',5'-tetrachlorobiphenyl co-treated with 2,4,5,2',5'-pentachlorobiphenyl co-treated with 2,2',3',4,4',5-hexachlorobiphenyl co-treated with 2,4,5,2',4',5'-hexachlorobiphenyl co-treated with PCB 180] results in decreased expression of OR5K8 mRNA (PMID 25510870)
- [2,4,4'-trichlorobiphenyl co-treated with 2,5,2',5'-tetrachlorobiphenyl co-treated with 2,4,5,2',5'-pentachlorobiphenyl co-treated with 2,2',3',4,4',5-hexachlorobiphenyl co-treated with 2,4,5,2',4',5'-hexachlorobiphenyl co-treated with PCB 180] results in increased expression of OR5P4 mRNA (PMID 25510870)
- [2,4,4'-trichlorobiphenyl co-treated with 2,5,2',5'-tetrachlorobiphenyl co-treated with 2,4,5,2',5'-pentachlorobiphenyl co-treated with 2,2',3',4,4',5-hexachlorobiphenyl co-treated with 2,4,5,2',4',5'-hexachlorobiphenyl co-treated with PCB 180] results in decreased expression of OR5V1B mRNA (PMID 25510870)
- [2,4,4'-trichlorobiphenyl co-treated with 2,5,2',5'-tetrachlorobiphenyl co-treated with 2,4,5,2',5'-pentachlorobiphenyl co-treated with 2,2',3',4,4',5-hexachlorobiphenyl co-treated with 2,4,5,2',4',5'-hexachlorobiphenyl co-treated with PCB 180] results in decreased expression of OR6A2 mRNA (PMID 25510870)
- [2,4,4'-trichlorobiphenyl co-treated with 2,5,2',5'-tetrachlorobiphenyl co-treated with 2,4,5,2',5'-pentachlorobiphenyl co-treated with 2,2',3',4,4',5-hexachlorobiphenyl co-treated with 2,4,5,2',4',5'-hexachlorobiphenyl co-treated with PCB 180] results in decreased expression of OR6AE1 mRNA (PMID 25510870)
- [2,4,4'-trichlorobiphenyl co-treated with 2,5,2',5'-tetrachlorobiphenyl co-treated with 2,4,5,2',5'-pentachlorobiphenyl co-treated with 2,2',3',4,4',5-hexachlorobiphenyl co-treated with 2,4,5,2',4',5'-hexachlorobiphenyl co-treated with PCB 180] results in decreased expression of OR6B2B mRNA (PMID 25510870)
- [2,4,4'-trichlorobiphenyl co-treated with 2,5,2',5'-tetrachlorobiphenyl co-treated with 2,4,5,2',5'-pentachlorobiphenyl co-treated with 2,2',3',4,4',5-hexachlorobiphenyl co-treated with 2,4,5,2',4',5'-hexachlorobiphenyl co-treated with PCB 180] results in decreased expression of OR6B9 mRNA (PMID 25510870)
- [2,4,4'-trichlorobiphenyl co-treated with 2,5,2',5'-tetrachlorobiphenyl co-treated with 2,4,5,2',5'-pentachlorobiphenyl co-treated with 2,2',3',4,4',5-hexachlorobiphenyl co-treated with 2,4,5,2',4',5'-hexachlorobiphenyl co-treated with PCB 180] results in decreased expression of OR6C201 mRNA (PMID 25510870)
- [2,4,4'-trichlorobiphenyl co-treated with 2,5,2',5'-tetrachlorobiphenyl co-treated with 2,4,5,2',5'-pentachlorobiphenyl co-treated with 2,2',3',4,4',5-hexachlorobiphenyl co-treated with 2,4,5,2',4',5'-hexachlorobiphenyl co-treated with PCB 180] results in decreased expression of OR6Y1 mRNA (PMID 25510870)
- [2,4,4'-trichlorobiphenyl co-treated with 2,5,2',5'-tetrachlorobiphenyl co-treated with 2,4,5,2',5'-pentachlorobiphenyl co-treated with 2,2',3',4,4',5-hexachlorobiphenyl co-treated with 2,4,5,2',4',5'-hexachlorobiphenyl co-treated with PCB 180] results in increased expression of OR7G31 mRNA (PMID 25510870)
- [2,4,4'-trichlorobiphenyl co-treated with 2,5,2',5'-tetrachlorobiphenyl co-treated with 2,4,5,2',5'-pentachlorobiphenyl co-treated with 2,2',3',4,4',5-hexachlorobiphenyl co-treated with 2,4,5,2',4',5'-hexachlorobiphenyl co-treated with PCB 180] results in decreased expression of OR8B12 mRNA (PMID 25510870)
- [2,4,4'-trichlorobiphenyl co-treated with 2,5,2',5'-tetrachlorobiphenyl co-treated with 2,4,5,2',5'-pentachlorobiphenyl co-treated with 2,2',3',4,4',5-hexachlorobiphenyl co-treated with 2,4,5,2',4',5'-hexachlorobiphenyl co-treated with PCB 180] results in decreased expression of OR8B55 mRNA (PMID 25510870)
- [2,4,4'-trichlorobiphenyl co-treated with 2,5,2',5'-tetrachlorobiphenyl co-treated with 2,4,5,2',5'-pentachlorobiphenyl co-treated with 2,2',3',4,4',5-hexachlorobiphenyl co-treated with 2,4,5,2',4',5'-hexachlorobiphenyl co-treated with PCB 180] results in increased expression of OR8C20 mRNA (PMID 25510870)
- [2,4,4'-trichlorobiphenyl co-treated with 2,5,2',5'-tetrachlorobiphenyl co-treated with 2,4,5,2',5'-pentachlorobiphenyl co-treated with 2,2',3',4,4',5-hexachlorobiphenyl co-treated with 2,4,5,2',4',5'-hexachlorobiphenyl co-treated with PCB 180] results in decreased expression of OR8K18 mRNA (PMID 25510870)
- [2,4,4'-trichlorobiphenyl co-treated with 2,5,2',5'-tetrachlorobiphenyl co-treated with 2,4,5,2',5'-pentachlorobiphenyl co-treated with 2,2',3',4,4',5-hexachlorobiphenyl co-treated with 2,4,5,2',4',5'-hexachlorobiphenyl co-treated with PCB 180] results in decreased expression of OR8K23 mRNA (PMID 25510870)
- [2,4,4'-trichlorobiphenyl co-treated with 2,5,2',5'-tetrachlorobiphenyl co-treated with 2,4,5,2',5'-pentachlorobiphenyl co-treated with 2,2',3',4,4',5-hexachlorobiphenyl co-treated with 2,4,5,2',4',5'-hexachlorobiphenyl co-treated with PCB 180] results in decreased expression of ORM1 mRNA (PMID 25510870)
- [2,4,4'-trichlorobiphenyl co-treated with 2,5,2',5'-tetrachlorobiphenyl co-treated with 2,4,5,2',5'-pentachlorobiphenyl co-treated with 2,2',3',4,4',5-hexachlorobiphenyl co-treated with 2,4,5,2',4',5'-hexachlorobiphenyl co-treated with PCB 180] results in increased expression of OTUD4 mRNA (PMID 25510870)
- [2,4,4'-trichlorobiphenyl co-treated with 2,5,2',5'-tetrachlorobiphenyl co-treated with 2,4,5,2',5'-pentachlorobiphenyl co-treated with 2,2',3',4,4',5-hexachlorobiphenyl co-treated with 2,4,5,2',4',5'-hexachlorobiphenyl co-treated with PCB 180] results in increased expression of OTX1 mRNA (PMID 25510870)
- [2,4,4'-trichlorobiphenyl co-treated with 2,5,2',5'-tetrachlorobiphenyl co-treated with 2,4,5,2',5'-pentachlorobiphenyl co-treated with 2,2',3',4,4',5-hexachlorobiphenyl co-treated with 2,4,5,2',4',5'-hexachlorobiphenyl co-treated with PCB 180] results in decreased expression of OVGP1 mRNA (PMID 25510870)
- [2,4,4'-trichlorobiphenyl co-treated with 2,5,2',5'-tetrachlorobiphenyl co-treated with 2,4,5,2',5'-pentachlorobiphenyl co-treated with 2,2',3',4,4',5-hexachlorobiphenyl co-treated with 2,4,5,2',4',5'-hexachlorobiphenyl co-treated with PCB 180] results in decreased expression of OXCT2A mRNA (PMID 25510870)
- [2,4,4'-trichlorobiphenyl co-treated with 2,5,2',5'-tetrachlorobiphenyl co-treated with 2,4,5,2',5'-pentachlorobiphenyl co-treated with 2,2',3',4,4',5-hexachlorobiphenyl co-treated with 2,4,5,2',4',5'-hexachlorobiphenyl co-treated with PCB 180] results in decreased expression of OXLD1 mRNA (PMID 25510870)
- [2,4,4'-trichlorobiphenyl co-treated with 2,5,2',5'-tetrachlorobiphenyl co-treated with 2,4,5,2',5'-pentachlorobiphenyl co-treated with 2,2',3',4,4',5-hexachlorobiphenyl co-treated with 2,4,5,2',4',5'-hexachlorobiphenyl co-treated with PCB 180] results in increased expression of PABPC2 mRNA (PMID 25510870)
- [2,4,4'-trichlorobiphenyl co-treated with 2,5,2',5'-tetrachlorobiphenyl co-treated with 2,4,5,2',5'-pentachlorobiphenyl co-treated with 2,2',3',4,4',5-hexachlorobiphenyl co-treated with 2,4,5,2',4',5'-hexachlorobiphenyl co-treated with PCB 180] results in decreased expression of PABPC6 mRNA (PMID 25510870)
- [2,4,4'-trichlorobiphenyl co-treated with 2,5,2',5'-tetrachlorobiphenyl co-treated with 2,4,5,2',5'-pentachlorobiphenyl co-treated with 2,2',3',4,4',5-hexachlorobiphenyl co-treated with 2,4,5,2',4',5'-hexachlorobiphenyl co-treated with PCB 180] results in increased expression of PADI4 mRNA (PMID 25510870)
- [2,4,4'-trichlorobiphenyl co-treated with 2,5,2',5'-tetrachlorobiphenyl co-treated with 2,4,5,2',5'-pentachlorobiphenyl co-treated with 2,2',3',4,4',5-hexachlorobiphenyl co-treated with 2,4,5,2',4',5'-hexachlorobiphenyl co-treated with PCB 180] results in decreased expression of PADI6 mRNA (PMID 25510870)
- [2,4,4'-trichlorobiphenyl co-treated with 2,5,2',5'-tetrachlorobiphenyl co-treated with 2,4,5,2',5'-pentachlorobiphenyl co-treated with 2,2',3',4,4',5-hexachlorobiphenyl co-treated with 2,4,5,2',4',5'-hexachlorobiphenyl co-treated with PCB 180] results in increased expression of PALB2 mRNA (PMID 25510870)
- [2,4,4'-trichlorobiphenyl co-treated with 2,5,2',5'-tetrachlorobiphenyl co-treated with 2,4,5,2',5'-pentachlorobiphenyl co-treated with 2,2',3',4,4',5-hexachlorobiphenyl co-treated with 2,4,5,2',4',5'-hexachlorobiphenyl co-treated with PCB 180] results in increased expression of PAPLN mRNA (PMID 25510870)
- [2,4,4'-trichlorobiphenyl co-treated with 2,5,2',5'-tetrachlorobiphenyl co-treated with 2,4,5,2',5'-pentachlorobiphenyl co-treated with 2,2',3',4,4',5-hexachlorobiphenyl co-treated with 2,4,5,2',4',5'-hexachlorobiphenyl co-treated with PCB 180] results in decreased expression of PAQR9 mRNA (PMID 25510870)
- [2,4,4'-trichlorobiphenyl co-treated with 2,5,2',5'-tetrachlorobiphenyl co-treated with 2,4,5,2',5'-pentachlorobiphenyl co-treated with 2,2',3',4,4',5-hexachlorobiphenyl co-treated with 2,4,5,2',4',5'-hexachlorobiphenyl co-treated with PCB 180] results in increased expression of PARP14 mRNA (PMID 25510870)
- [2,4,4'-trichlorobiphenyl co-treated with 2,5,2',5'-tetrachlorobiphenyl co-treated with 2,4,5,2',5'-pentachlorobiphenyl co-treated with 2,2',3',4,4',5-hexachlorobiphenyl co-treated with 2,4,5,2',4',5'-hexachlorobiphenyl co-treated with PCB 180] results in increased expression of PARPBP mRNA (PMID 25510870)
- [2,4,4'-trichlorobiphenyl co-treated with 2,5,2',5'-tetrachlorobiphenyl co-treated with 2,4,5,2',5'-pentachlorobiphenyl co-treated with 2,2',3',4,4',5-hexachlorobiphenyl co-treated with 2,4,5,2',4',5'-hexachlorobiphenyl co-treated with PCB 180] results in decreased expression of PARVA mRNA (PMID 25510870)
- [2,4,4'-trichlorobiphenyl co-treated with 2,5,2',5'-tetrachlorobiphenyl co-treated with 2,4,5,2',5'-pentachlorobiphenyl co-treated with 2,2',3',4,4',5-hexachlorobiphenyl co-treated with 2,4,5,2',4',5'-hexachlorobiphenyl co-treated with PCB 180] results in increased expression of PASK mRNA (PMID 25510870)
- [2,4,4'-trichlorobiphenyl co-treated with 2,5,2',5'-tetrachlorobiphenyl co-treated with 2,4,5,2',5'-pentachlorobiphenyl co-treated with 2,2',3',4,4',5-hexachlorobiphenyl co-treated with 2,4,5,2',4',5'-hexachlorobiphenyl co-treated with PCB 180] results in increased expression of PBK mRNA (PMID 25510870)
- [2,4,4'-trichlorobiphenyl co-treated with 2,5,2',5'-tetrachlorobiphenyl co-treated with 2,4,5,2',5'-pentachlorobiphenyl co-treated with 2,2',3',4,4',5-hexachlorobiphenyl co-treated with 2,4,5,2',4',5'-hexachlorobiphenyl co-treated with PCB 180] results in increased expression of PBRM1 mRNA (PMID 25510870)
- [2,4,4'-trichlorobiphenyl co-treated with 2,5,2',5'-tetrachlorobiphenyl co-treated with 2,4,5,2',5'-pentachlorobiphenyl co-treated with 2,2',3',4,4',5-hexachlorobiphenyl co-treated with 2,4,5,2',4',5'-hexachlorobiphenyl co-treated with PCB 180] results in decreased expression of PBX1 mRNA (PMID 25510870)
- [2,4,4'-trichlorobiphenyl co-treated with 2,5,2',5'-tetrachlorobiphenyl co-treated with 2,4,5,2',5'-pentachlorobiphenyl co-treated with 2,2',3',4,4',5-hexachlorobiphenyl co-treated with 2,4,5,2',4',5'-hexachlorobiphenyl co-treated with PCB 180] results in decreased expression of PCDH11X mRNA (PMID 25510870)
- [2,4,4'-trichlorobiphenyl co-treated with 2,5,2',5'-tetrachlorobiphenyl co-treated with 2,4,5,2',5'-pentachlorobiphenyl co-treated with 2,2',3',4,4',5-hexachlorobiphenyl co-treated with 2,4,5,2',4',5'-hexachlorobiphenyl co-treated with PCB 180] results in decreased expression of PCDH9 mRNA (PMID 25510870)
- [2,4,4'-trichlorobiphenyl co-treated with 2,5,2',5'-tetrachlorobiphenyl co-treated with 2,4,5,2',5'-pentachlorobiphenyl co-treated with 2,2',3',4,4',5-hexachlorobiphenyl co-treated with 2,4,5,2',4',5'-hexachlorobiphenyl co-treated with PCB 180] results in increased expression of PCDHA8 mRNA (PMID 25510870)
- [2,4,4'-trichlorobiphenyl co-treated with 2,5,2',5'-tetrachlorobiphenyl co-treated with 2,4,5,2',5'-pentachlorobiphenyl co-treated with 2,2',3',4,4',5-hexachlorobiphenyl co-treated with 2,4,5,2',4',5'-hexachlorobiphenyl co-treated with PCB 180] results in increased expression of PCDHB16 mRNA (PMID 25510870)
- [2,4,4'-trichlorobiphenyl co-treated with 2,5,2',5'-tetrachlorobiphenyl co-treated with 2,4,5,2',5'-pentachlorobiphenyl co-treated with 2,2',3',4,4',5-hexachlorobiphenyl co-treated with 2,4,5,2',4',5'-hexachlorobiphenyl co-treated with PCB 180] results in increased expression of PCDHB17 mRNA (PMID 25510870)
- [2,4,4'-trichlorobiphenyl co-treated with 2,5,2',5'-tetrachlorobiphenyl co-treated with 2,4,5,2',5'-pentachlorobiphenyl co-treated with 2,2',3',4,4',5-hexachlorobiphenyl co-treated with 2,4,5,2',4',5'-hexachlorobiphenyl co-treated with PCB 180] results in increased expression of PCDHB21 mRNA (PMID 25510870)
- [2,4,4'-trichlorobiphenyl co-treated with 2,5,2',5'-tetrachlorobiphenyl co-treated with 2,4,5,2',5'-pentachlorobiphenyl co-treated with 2,2',3',4,4',5-hexachlorobiphenyl co-treated with 2,4,5,2',4',5'-hexachlorobiphenyl co-treated with PCB 180] results in decreased expression of PCNP mRNA (PMID 25510870)
- [2,4,4'-trichlorobiphenyl co-treated with 2,5,2',5'-tetrachlorobiphenyl co-treated with 2,4,5,2',5'-pentachlorobiphenyl co-treated with 2,2',3',4,4',5-hexachlorobiphenyl co-treated with 2,4,5,2',4',5'-hexachlorobiphenyl co-treated with PCB 180] results in decreased expression of PCP2 mRNA (PMID 25510870)
- [2,4,4'-trichlorobiphenyl co-treated with 2,5,2',5'-tetrachlorobiphenyl co-treated with 2,4,5,2',5'-pentachlorobiphenyl co-treated with 2,2',3',4,4',5-hexachlorobiphenyl co-treated with 2,4,5,2',4',5'-hexachlorobiphenyl co-treated with PCB 180] results in decreased expression of PCSK1N mRNA (PMID 25510870)
- [2,4,4'-trichlorobiphenyl co-treated with 2,5,2',5'-tetrachlorobiphenyl co-treated with 2,4,5,2',5'-pentachlorobiphenyl co-treated with 2,2',3',4,4',5-hexachlorobiphenyl co-treated with 2,4,5,2',4',5'-hexachlorobiphenyl co-treated with PCB 180] results in increased expression of PCSK9 mRNA (PMID 25510870)
- [2,4,4'-trichlorobiphenyl co-treated with 2,5,2',5'-tetrachlorobiphenyl co-treated with 2,4,5,2',5'-pentachlorobiphenyl co-treated with 2,2',3',4,4',5-hexachlorobiphenyl co-treated with 2,4,5,2',4',5'-hexachlorobiphenyl co-treated with PCB 180] results in increased expression of PDE1C mRNA (PMID 25510870)
- [2,4,4'-trichlorobiphenyl co-treated with 2,5,2',5'-tetrachlorobiphenyl co-treated with 2,4,5,2',5'-pentachlorobiphenyl co-treated with 2,2',3',4,4',5-hexachlorobiphenyl co-treated with 2,4,5,2',4',5'-hexachlorobiphenyl co-treated with PCB 180] results in decreased expression of PDE4B mRNA (PMID 25510870)
- [2,4,4'-trichlorobiphenyl co-treated with 2,5,2',5'-tetrachlorobiphenyl co-treated with 2,4,5,2',5'-pentachlorobiphenyl co-treated with 2,2',3',4,4',5-hexachlorobiphenyl co-treated with 2,4,5,2',4',5'-hexachlorobiphenyl co-treated with PCB 180] results in increased expression of PDE4DIP mRNA (PMID 25510870)
- [2,4,4'-trichlorobiphenyl co-treated with 2,5,2',5'-tetrachlorobiphenyl co-treated with 2,4,5,2',5'-pentachlorobiphenyl co-treated with 2,2',3',4,4',5-hexachlorobiphenyl co-treated with 2,4,5,2',4',5'-hexachlorobiphenyl co-treated with PCB 180] results in increased expression of PDE5A mRNA (PMID 25510870)
- [2,4,4'-trichlorobiphenyl co-treated with 2,5,2',5'-tetrachlorobiphenyl co-treated with 2,4,5,2',5'-pentachlorobiphenyl co-treated with 2,2',3',4,4',5-hexachlorobiphenyl co-treated with 2,4,5,2',4',5'-hexachlorobiphenyl co-treated with PCB 180] results in decreased expression of PDE6H mRNA (PMID 25510870)
- [2,4,4'-trichlorobiphenyl co-treated with 2,5,2',5'-tetrachlorobiphenyl co-treated with 2,4,5,2',5'-pentachlorobiphenyl co-treated with 2,2',3',4,4',5-hexachlorobiphenyl co-treated with 2,4,5,2',4',5'-hexachlorobiphenyl co-treated with PCB 180] results in increased expression of PDE7A mRNA (PMID 25510870)
- [2,4,4'-trichlorobiphenyl co-treated with 2,5,2',5'-tetrachlorobiphenyl co-treated with 2,4,5,2',5'-pentachlorobiphenyl co-treated with 2,2',3',4,4',5-hexachlorobiphenyl co-treated with 2,4,5,2',4',5'-hexachlorobiphenyl co-treated with PCB 180] results in decreased expression of PDE7B mRNA (PMID 25510870)
- [2,4,4'-trichlorobiphenyl co-treated with 2,5,2',5'-tetrachlorobiphenyl co-treated with 2,4,5,2',5'-pentachlorobiphenyl co-treated with 2,2',3',4,4',5-hexachlorobiphenyl co-treated with 2,4,5,2',4',5'-hexachlorobiphenyl co-treated with PCB 180] results in increased expression of PDGFRA mRNA (PMID 25510870)
- [2,4,4'-trichlorobiphenyl co-treated with 2,5,2',5'-tetrachlorobiphenyl co-treated with 2,4,5,2',5'-pentachlorobiphenyl co-treated with 2,2',3',4,4',5-hexachlorobiphenyl co-treated with 2,4,5,2',4',5'-hexachlorobiphenyl co-treated with PCB 180] results in decreased expression of PDLIM2 mRNA (PMID 25510870)
- [2,4,4'-trichlorobiphenyl co-treated with 2,5,2',5'-tetrachlorobiphenyl co-treated with 2,4,5,2',5'-pentachlorobiphenyl co-treated with 2,2',3',4,4',5-hexachlorobiphenyl co-treated with 2,4,5,2',4',5'-hexachlorobiphenyl co-treated with PCB 180] results in decreased expression of PDP2 mRNA (PMID 25510870)
- [2,4,4'-trichlorobiphenyl co-treated with 2,5,2',5'-tetrachlorobiphenyl co-treated with 2,4,5,2',5'-pentachlorobiphenyl co-treated with 2,2',3',4,4',5-hexachlorobiphenyl co-treated with 2,4,5,2',4',5'-hexachlorobiphenyl co-treated with PCB 180] results in decreased expression of PDXK mRNA (PMID 25510870)
- [2,4,4'-trichlorobiphenyl co-treated with 2,5,2',5'-tetrachlorobiphenyl co-treated with 2,4,5,2',5'-pentachlorobiphenyl co-treated with 2,2',3',4,4',5-hexachlorobiphenyl co-treated with 2,4,5,2',4',5'-hexachlorobiphenyl co-treated with PCB 180] results in decreased expression of PDZD9 mRNA (PMID 25510870)
- [2,4,4'-trichlorobiphenyl co-treated with 2,5,2',5'-tetrachlorobiphenyl co-treated with 2,4,5,2',5'-pentachlorobiphenyl co-treated with 2,2',3',4,4',5-hexachlorobiphenyl co-treated with 2,4,5,2',4',5'-hexachlorobiphenyl co-treated with PCB 180] results in decreased expression of PENK mRNA (PMID 25510870)
- [2,4,4'-trichlorobiphenyl co-treated with 2,5,2',5'-tetrachlorobiphenyl co-treated with 2,4,5,2',5'-pentachlorobiphenyl co-treated with 2,2',3',4,4',5-hexachlorobiphenyl co-treated with 2,4,5,2',4',5'-hexachlorobiphenyl co-treated with PCB 180] results in decreased expression of PEX5L mRNA (PMID 25510870)
- [2,4,4'-trichlorobiphenyl co-treated with 2,5,2',5'-tetrachlorobiphenyl co-treated with 2,4,5,2',5'-pentachlorobiphenyl co-treated with 2,2',3',4,4',5-hexachlorobiphenyl co-treated with 2,4,5,2',4',5'-hexachlorobiphenyl co-treated with PCB 180] results in decreased expression of PFDN5 mRNA (PMID 25510870)
- [2,4,4'-trichlorobiphenyl co-treated with 2,5,2',5'-tetrachlorobiphenyl co-treated with 2,4,5,2',5'-pentachlorobiphenyl co-treated with 2,2',3',4,4',5-hexachlorobiphenyl co-treated with 2,4,5,2',4',5'-hexachlorobiphenyl co-treated with PCB 180] results in increased expression of PFKFB1 mRNA (PMID 25510870)
- [2,4,4'-trichlorobiphenyl co-treated with 2,5,2',5'-tetrachlorobiphenyl co-treated with 2,4,5,2',5'-pentachlorobiphenyl co-treated with 2,2',3',4,4',5-hexachlorobiphenyl co-treated with 2,4,5,2',4',5'-hexachlorobiphenyl co-treated with PCB 180] results in decreased expression of PFKP mRNA (PMID 25510870)
- [2,4,4'-trichlorobiphenyl co-treated with 2,5,2',5'-tetrachlorobiphenyl co-treated with 2,4,5,2',5'-pentachlorobiphenyl co-treated with 2,2',3',4,4',5-hexachlorobiphenyl co-treated with 2,4,5,2',4',5'-hexachlorobiphenyl co-treated with PCB 180] results in decreased expression of PGC mRNA (PMID 25510870)
- [2,4,4'-trichlorobiphenyl co-treated with 2,5,2',5'-tetrachlorobiphenyl co-treated with 2,4,5,2',5'-pentachlorobiphenyl co-treated with 2,2',3',4,4',5-hexachlorobiphenyl co-treated with 2,4,5,2',4',5'-hexachlorobiphenyl co-treated with PCB 180] results in decreased expression of PGR mRNA (PMID 25510870)
